MNXR164004: phosphatidylinositol dimannoside acyltransferase

Reaction: CoA + a 2-O-(6-O-acyl-alpha-D-mannosyl)-6-O-(alpha-D-mannosyl)-1-phosphatidyl-1D-myo-inositol = an acyl-CoA + a 2,6-di-O-(alpha-D-mannosyl)-1-phosphatidyl-1D-myo-inositol
Not balanced or not checked.
Compounds:
- CoA (MNXM727276; chebi:57287), C21H32N7O16P3S, charge -4, SMILES CC(C)(COP(=O)([O-])OP(=O)([O-])OC[C@H]1O[C@@H](N2C=NC3=C2N=CN=C3N)[C@H](O)[C@@H]1OP(=O)([O-])[O-])[C@@H](O)C(=O)NCCC(=O)NCCS
- a 2-O-(6-O-acyl-alpha-D-mannosyl)-6-O-(alpha-D-mannosyl)-1-phosphatidyl-1D-myo-inositol (MNXM743994; metacycM:Phosphatidyl-myo-inositol-Man-6-acyl-Man), C24H35O24P*3, charge -1, SMILES [*]C(=O)OC[C@H](COP(=O)([O-])O[C@@H]1[C@H](O[C@H]2O[C@H](COC([*])=O)[C@@H](O)[C@H](O)[C@@H]2O)[C@H](O)[C@@H](O)[C@H](O)[C@H]1O[C@H]1O[C@H](CO)[C@@H](O)[C@H](O)[C@@H]1O)OC([*])=O
- an acyl-CoA (MNXM729253; metacycM:ACYL-COA), C22H31N7O17P3S*, charge -4, SMILES [*]C(=O)SCCNC(=O)CCNC(=O)[C@H](O)C(C)(C)COP(=O)([O-])OP(=O)([O-])OC[C@H]1O[C@@H](N2C=NC3=C2N=CN=C3N)[C@H](O)[C@@H]1OP(=O)([O-])[O-]
- a 2,6-di-O-(alpha-D-mannosyl)-1-phosphatidyl-1D-myo-inositol (MNXM743807; metacycM:CPD-19886), C23H36O23P*2, charge -1, SMILES [*]C(=O)OC[C@H](COP(=O)([O-])O[C@@H]1[C@H](O[C@H]2O[C@H](CO)[C@@H](O)[C@H](O)[C@@H]2O)[C@H](O)[C@@H](O)[C@H](O)[C@H]1O[C@H]1O[C@H](CO)[C@@H](O)[C@H](O)[C@@H]1O)OC([*])=O
EC numbers: 2.3.1.265 (phosphatidylinositol dimannoside acyltransferase)

The same reaction in each source database:
- MetaCyc RXN-18609: an acyl-CoA + a 2,6-di-O-(alpha-D-mannosyl)-1-phosphatidyl-1D-myo-inositol => a 2-O-(6-O-acyl-alpha-D-mannosyl)-6-O-(alpha-D-mannosyl)-1-phosphatidyl-1D-myo-inositol + coenzyme A
